polyprenyldiphospho-N-acetylmuramoyl peptide

SwissLipids class SLM:000782322.
Parent class: Prenol Lipids
ChEBI: CHEBI:27194
Lipid structures in the class: 2